LexA regulon
Stenotrophomonas maltophilia K279a, RegPrecise 3

Biological process: SOS response
Effector: DNA damage
Regulator family: LexA
Regulator locus tag: Smlt1740
Regulog: LexA - Xanthomonadales
Regulator type: Transcription factor
Regulation mode: repressor
Size: 6 genes in 2 operons
Method: comparative genomics reconstruction; positions are relative to the first gene's start codon

Regulated operons:
- lexA-recA-recX. Site: TTAGTAGTAATACTACTAA at 15 (score 7). Genes: lexA (Smlt1740): SOS-response repressor and protease LexA (EC 3.4.21.88); recA (Smlt1741): Recombinase A; recX (Smlt1742): Regulatory protein RecX.
- imuA-imuB-dnaE2. Site: TCATTAGTAATTCTACTCA at -145 (score 6.4). Genes: imuA (Smlt2926): Predicted RecA/RadA recombinase; imuB (Smlt2927): DNA polymerase-like protein PA0670; dnaE2 (Smlt2928): DNA polymerase III alpha subunit (EC 2.7.7.7).
